Category: hereditary non-polyposis colorectal cancer
Organism: Homo sapiens
Source: CancerGeneCensus, cancer syndrome

Members (3):
1. MSH2, MSH6, PMS1